Organism: Mus musculus
Specific function: May cooperate with MD-1 and TLR4 to mediate the innate immune response to bacterial lipopolysaccharide (LPS) in B-cells. Leads to NF-kappa-B activation. Also involved in the life/death decision of B-cells.
Domains: LRR_8 (PF13855), LRR_11 (PF18831)

## Associated metabolites
Lipopolysaccharide

## Gene Ontology
Biological process: toll-like receptor signaling pathway; B cell proliferation involved in immune response; positive regulation of lipopolysaccharide-mediated signaling pathway; innate immune response; inflammatory response; cellular response to lipopolysaccharide
Cellular component: extracellular space; plasma membrane; extracellular matrix; integral to membrane
Molecular function: transmembrane signaling receptor activity

## References
PMID 16141072, PMID 21183079, PMID 21959264, PMID 9686597, PMID 7897216, PMID 10880523

Protein: CD180 antigen (gene CD180, UniProt Q62192, HMDBP13789); also called Lymphocyte antigen 78, Radioprotective 105 kDa protein, Ly-78